Complex: Casein kinase II complex
Organism: Drosophila melanogaster
Complex Portal accession: CPX-26665

Serine/threonine-protein kinase that phosphorylates substrates containing acidic residues both N- and C-terminal to the phosphorylated serine or threonine. CK2 plays an important role in Notch signaling during development of two sensory organs (eye and bristle), through its targeting of the bHLH transcription factors E(spl)m5-HLH (P13096), E(spl)m7-HLH (P13097) and E(spl)m8-HLH (P13098).

Gene Ontology: protein serine/threonine kinase activity (GO:0004674); protein kinase CK2 complex (GO:0005956)

Components:
CkIIalpha (Casein kinase II subunit alpha, UniProt P08181)
CkIIbeta (Casein kinase II subunit beta, UniProt P08182)

EC: 2.7.11.1
Rhea reactions: RHEA:46608, RHEA:17989
Evidence: physical interaction evidence used in manual assertion (ECO:0000353); intact:EBI-67151047
References: PMID 28036067, PMID 12446764